CDK13: pathway-derived functional interactions
Reactome functional interaction network. Organism: Homo sapiens.

- CDK13 is acted on by [expression control] ZNF263.
- CDK13 is functionally linked, without direction, to [same complex, shared input] CCNK.